Text mining of the figure suggests these Homo sapiens genes: ITGB2, MAPK11, MAPK13, ITGAM, CD274, PDCD1, MAPK14, MAPK12

Caption: Model of PD-L1 induction on tumor cells by CD11b-positive BM. BM cells adhere to the surface of tumor cells through CD11b interaction with an unknown receptor on the tumor cell surface. This interaction activates the p38 signaling pathway and induces PD-L1 expression, both intracellular and on the tumor cell surface. Overexpressed PD-L1 may play a role in metastasis, immune evasion, and drug resistance.
Paper: Immune checkpoint regulator PD-L1 expression on tumor cells by contacting CD11b positive bone marrow derived stromal cells. Hyangsoon Noh, et al. Cell Commun Signal. 2015;13:14. PMC4353689, F6
Pathway figure: Model of PD-L1 induction on tumor cells by CD11b-positive BM
